Organism: Staphylococcaceae
Source: RegPrecise 3
Regulator type: RNA regulatory element
Genomes: Staphylococcus aureus subsp. aureus N315 (1 genes); Staphylococcus epidermidis ATCC 12228 (1 genes); Staphylococcus haemolyticus JCSC1435 (1 genes); Staphylococcus saprophyticus subsp. saprophyticus ATCC 15305 (1 genes); Staphylococcus carnosus subsp. carnosus TM300 (1 genes); Macrococcus caseolyticus JCSC5402 (1 genes); Staphylococcus capitis SK14 (1 genes)

Regulated gene orthologs, most conserved first:
- alaS (Alanyl-tRNA synthetase (EC 6.1.1.7)): 7 of 7 genomes (SA1446, SE1301, SH1301, SSP1143, Sca_1230, MCCL_1258, STACA0001_2401)

Regulog: T-box(Ala) - Staphylococcaceae
Biological process: Amino acid metabolism
Effector: Ala-tRNA
Regulator family: RF00230
